Curated chemical-gene interactions, Comparative Toxicogenomics Database
Organism: Homo sapiens

The compound results in decreased expression of mRNA:
- IGF1R (PMID 16728583)

The compound results in decreased activity of protein:
- NAT1 (PMID 16003948)

The compound results in increased expression of mRNA:
- PPARGC1A (PMID 23056435)

Compound: dihydrofolate (MeSH C010920)
